# 7-carboxy-7-deazaguanine synthase; queosine biosynthesis (queE, b2777, UniProt P64554)

Organism: Escherichia coli K-12 MG1655
EC: 4.3.99.3

## Metabolites
6-Carboxy-5,6,7,8-tetrahydropterin; 7-Deaza-7-carboxyguanine; Ammonia